Target: A1 receptor
Class: G protein-coupled receptor
Family: Adenosine receptors
Genes: human ADORA1; mouse Adora1; rat Adora1

Ligands:
- Endogenous: adenosine (agonist, non-selective; pKi 7.1; rat; PMID 14662005)
- Endogenous: adenosine (agonist, non-selective; pKi 7.0; human; PMID 14662005)
- Approved drug: regadenoson (agonist, selective; pKi 5.0; human; PMID 16518376)
- Approved drug: caffeine (antagonist, non-selective; pKi 4.3-5.0; human; PMID 8469419, 14563788)
- Approved drug: caffeine (antagonist, non-selective; pKi 4.4-4.4; rat; PMID 8182711, 1658821)
- Approved drug: istradefylline (antagonist, selective; pKi 6.6; rat; PMID 21303899)
- Approved drug: istradefylline (antagonist, selective; pKi 6.1; human; PMID 21303899)
- Approved drug: mefloquine (antagonist; pKi 6.2; human; PMID 14663021)
- Approved drug: theophylline (antagonist, non-selective; pKi 4.9-5.2; human; PMID 7798201, 9459566, 16219300, 11705449)
- Approved drug: theophylline (antagonist, non-selective; pKi 4.8-5.1; rat; PMID 8230124)
- (R,S)-PHPNECA (agonist, full agonist; pKi 8.6; human; PMID 12109910)
- (R)-PIA (agonist, selective; pKi 8.9; rat; PMID 8441759)
- (R)-PIA (agonist, full agonist; pKi 6.4-8.7; human; PMID 7798201, 9920910, 8300561, 15476669, 9459566)
- (S)-PIA (agonist, full agonist; pKi 4.6-6.0; human; PMID 7798201, 8300561)
- 2'-Me-CCPA (agonist, selective; pKB 8.5; human; PMID 15743197)
- 2-chloroadenosine (agonist, non-selective; pKi 8.2; rat; PMID 8441759)
- 2-chloroadenosine (agonist, full agonist; pKi 5.2-5.6; human; PMID 7798201, 9920910)
- 2-hexynyl-NECA (agonist, full agonist; pKi 7.2; human; PMID 12109910)
- 5-Cl-5-deoxy-(±)-ENBA (agonist, full agonist, selective; pKi 9.3; human; PMID 19317449)
- ABEA-X-BY630 (agonist, selective; pKi 9.2; human; PMID 33313997)
- BAY 60-6583 (agonist, selective; pKi 5.0; human; PMID 17632123)
- CCPA (agonist, selective; pKi 8.9; rat)
- CCPA (agonist, full agonist, selective; pKi 7.7-8.1; human; PMID 16020631, 16518376)
- CGS 21680 (agonist; pKi 5.7; rat)
- CGS 21680 (agonist, full agonist; pKi 5.8-6.4; human; PMID 15476669, 16518376)
- CP608,039 (agonist, selective; pKi 5.1; human; PMID 16518376)
- Cl-IB-MECA (agonist, selective; pKi 6.5; rat)
- Cl-IB-MECA (agonist, selective; pKi 6.7; human; PMID 16518376)
- Cl-IB-MECA (agonist, selective; pKi 7.5; mouse)
- GR79236 (agonist, selective; pKi 8.5; rat; PMID 16518376)
- GS9667 (agonist, selective; pKi 7.3; human; PMID 19012505)
- HEMADO (agonist, selective; pKi 6.5; human; PMID 12109910, 17126322)
- LUF5831 (agonist, partial agonist; pKi 7.7; human; PMID 16444290)
- MRS3558 (agonist, selective; pKi 6.6; human; PMID 16518376)
- MRS3558 (agonist, selective; pKi 7.8; mouse)
- MRS3558 (agonist, selective; pKi 7.0; rat)
- MRS5151 (agonist, selective; pKi 5.0; mouse; PMID 18424135)
- MRS5151 (agonist, selective; pKi 4.8; human; PMID 18424135)
- MRS7469 (agonist, selective; human; PMID 30605331)
- N(6)-cyclohexyladenosine (agonist, selective; pKi 9.1; rat; PMID 8441759)
- NECA (agonist, non-selective; pKi 8.3; rat)
- NECA (agonist, full agonist; pKi 5.3-8.2; human; PMID 7798201, 9920910, 8300561, 15476669, 14662005)
- PENECA (agonist, full agonist; pKi 6.2; human; PMID 12109910)
- TCPA (agonist, selective; pKi 8.6; human; PMID 12672250)
- [3H]CCPA (agonist, full agonist; pKd 9.2; human; PMID 9920910, 9459566)
- apadenoson (agonist, selective; pKi 7.1; human; PMID 16518376)
- binodenoson (agonist, selective; pKi 4.3; human; PMID 16518376)
- capadenoson (agonist, partial agonist; pEC50 10.0; human; PMID 22081230)
- compound 10 [PMID: 31306001] (agonist, inverse agonist; pKi 8.1; human; PMID 31306001)
- cyclopentyladenosine (agonist, full agonist, selective; pKi 6.5-9.4; human; PMID 7798201, 9920910, 15476669, 16444290, 15740718, 9827575, 16518376)
- neladenoson (agonist, partial agonist; pEC50 10.0; human; PMID 28488817)
- piclidenoson (agonist, selective; pKi 7.3; human; PMID 16518376)
- tecadenoson (agonist, selective; pKi 8.2; pig; PMID 16518376, 21185259)
- MIPS521 (allosteric modulator, positive; pKB 5.0; human; PMID 19514747, 34497422)
- PD81723 (allosteric modulator, positive; human; PMID 2174510)
- VPC171 (allosteric modulator, positive; pEC50 4.8; human; PMID 19514747, 26104547, 27683013)
- 8-cyclopentyltheophylline (antagonist; pKi 7.5-8.0; human; PMID 9827575)
- AS100 (antagonist; pKi 6.5; human; PMID 16219300)
- AS70 (antagonist; pKi 6.6; human; PMID 16219300)
- AS99 (antagonist; pKi 6.1; human; PMID 16219300)
- ATL802 (antagonist, selective; pKi 5.0; mouse; PMID 10737749)
- ATL802 (antagonist, selective; pKi 6.4; human; PMID 10737749)
- CGS 15943 (antagonist; pKi 8.5; human; PMID 9933143)
- CGS 15943 (antagonist, non-selective; pKi 8.2; rat)
- CPFPX (antagonist, selective; pKi 9.2; rat; PMID 12408725)
- CPFPX (antagonist, selective; pKi 8.9; human; PMID 12408725)
- CSC (antagonist, selective; pKi 4.5; rat; PMID 8496902)
- CVT-6883 (antagonist, selective; pKi 5.7; human; PMID 18321039)
- DPCPX (antagonist, selective; pKi 9.0-9.7; rat; PMID 16902942, 12014951, 2067592)
- DPCPX (antagonist, selective; pKi 7.4-9.2; human; PMID 9920910, 16020631, 15740718, 16902942, 8032613)
- DU172 (antagonist, selective; pKi 7.4; human; PMID 28235198)
- FK-453 (antagonist, selective; pKi 7.7; human; PMID 16518376)
- FR194921 (antagonist; pKi 8.9; human; PMID 15351792)
- KF26777 (antagonist, selective; pKi 5.7; human; PMID 12063073)
- L-97-1 (antagonist; pKi 6.2; human; PMID 16020631)
- LAS38096 (antagonist, selective; pKi 5.5; human; PMID 17469811, 20137946)
- LUF5962 (antagonist; pIC50 7.1; human; PMID 29486053)
- LUF5981 (antagonist, selective; pKi 9.1; human; PMID 17300165)
- LUF7602 (antagonist; pKi 6.1; human; PMID 30869893)
- MRE 2029F20 (antagonist; pKi 6.7; human; PMID 16219300, 14998332)
- MRE 3008F20 (antagonist; pKi 5.9-6.0; human; PMID 16219300, 10779381, 16518376)
- MRS1041 (antagonist; pKi 6.2; rat; PMID 8691424)
- MRS1042 (antagonist; pKi 6.0; rat; PMID 8691424)
- MRS1062 (antagonist; pKi 4.3; rat; PMID 8691424)
- MRS1065 (antagonist; pKi 4.5; rat; PMID 8691424)
- MRS1066 (antagonist; pKi 4.4; rat; PMID 8691424)
- MRS1084 (antagonist; pKi 4.4; rat; PMID 8691424)
- MRS1086 (antagonist; pKi 4.5; rat; PMID 8691424)
- MRS1093 (antagonist; pKi 5.7; rat; PMID 8691424)
- MRS1132 (antagonist; pKi 5.6; rat; PMID 8691424)
- MRS1191 (antagonist, selective; pKi 4.4; rat)
- MRS1191 (antagonist, selective; pKi 5.0; human)
- MRS1523 (antagonist, selective; pKi 5.0; human)
- MRS1523 (antagonist, selective; pKi 4.8; rat)
- MRS1754 (antagonist, selective; pKi 7.8; rat; PMID 10737749)
- MRS1754 (antagonist, selective; pKi 6.4; human; PMID 10737749)
- MRS923 (antagonist; pKi 4.6; rat; PMID 8691424)
- MRS928 (antagonist; pKi 6.3; rat; PMID 8691424)
- MSX-2 (antagonist, selective; pKi 6.0; rat; PMID 10669571)
- MSX-2 (antagonist, selective; pKi 5.6; human; PMID 10669571)
- PSB-10 (antagonist, selective; pKi 5.8; human; PMID 12517430)
- PSB-10 (antagonist, selective; pKi 6.1; rat; PMID 12139454)
- PSB-11 (antagonist, selective; pKi 6.4; rat; PMID 12517430)
- PSB-11 (antagonist, selective; pKi 5.8; human; PMID 12517430)
- PSB1115 (antagonist, selective; pKi 5.0; human; PMID 11906291)
- PSB1115 (antagonist, selective; pKi 5.7; rat; PMID 8230124)
- PSB36 (antagonist, selective; pKi 9.9; rat; PMID 14563788)
- PSB603 (antagonist, selective; pKi 5.0; rat; PMID 19569717)
- PSB603 (antagonist, selective; pKi 5.0; human; PMID 19569717)
- SCH 58261 (antagonist; pKi 6.1-6.3; human; PMID 8300561, 9933143, 16518376)
- SCH442416 (antagonist, selective; pKi 6.0; human; PMID 16518376)
- ST-1535 (antagonist, selective; pKi 7.1; human; PMID 16250647)
- VUF5574 (antagonist, selective; pKi 5.0; rat; PMID 9767636)
- WRC-0571 (antagonist, selective; pKi 8.8; human; PMID 8632314)
- ZM-241385 (antagonist; pKi 6.1-6.6; human; PMID 9933143, 16518376)
- [3H]DPCPX (antagonist; pKd 8.4-9.2; human; PMID 9920910, 8300561, 9459566, 9827575, 9933143, 11705449)
- derenofylline (antagonist, selective; pKi 9.0; human; PMID 17558436)
- derenofylline (antagonist, selective; pKi 8.6; rat; PMID 17558436)
- flavanone (antagonist; pKi 4.5; rat; PMID 8691424)
- flavone (antagonist; pKi 5.5; rat; PMID 8691424)
- galangin (antagonist; pKi 6.1; rat; PMID 8691424)
- imaradenant (antagonist; pKi 6.8; human; PMID 32727810)
- isobutylmethylxanthine (antagonist; pKi 5.1; human; PMID 7798201)
- morin (antagonist; pKi 4.9; rat; PMID 8691424)
- preladenant (antagonist, selective; pKi 6.0; human; PMID 18221214)
- rolofylline (antagonist, selective; pKi 7.9-9.7; rat; PMID 9191953)
- rolofylline (antagonist, selective; pKi 8.1-9.1; human; PMID 17125264, 9191953)
- sakuranetin (antagonist; pKi 5.1; rat; PMID 8691424)
- tonapofylline (antagonist, selective; pKi 8.1; human; PMID 17125264)
- tonapofylline (antagonist, selective; pKi 8.9; rat; PMID 17125264)
- vipadenant (antagonist, selective; pKi 7.2; human; PMID 19072055)
- xanthine amine congener (antagonist; pKi 7.6; human; PMID 7798201)
- xanthine amine congener (antagonist; pKd 7.5; human; PMID 19317449)